Pathway: capsule polysaccharide biosynthesis
Organism: Mycobacterium bovis (strain BCG / Tokyo 172 / ATCC 35737 / TMC 1019)

Class: Capsule biogenesis

Member: Glucose-1-phosphate adenylyltransferase, gene glgC (JTY_1248), UniProt C1AMK7, EC 2.7.7.27
  alpha-D-glucose 1-phosphate + ATP + H(+) = ADP-alpha-D-glucose + diphosphate [RHEA:12120]
  Function: Involved in the biosynthesis of ADP-glucose, a building block, required in the biosynthesis of maltose-1-phosphate (M1P) and in the elongation reactions to produce linear alpha-1,4-glucans. Catalyzes the reaction between ATP and alpha-D-glucose 1-phosphate (G1P) to produce pyrophosphate and ADP-Glc.
  Evidence for the pathway: curator inference
